MNXR199677: secondary-alkyl amine dehydrogenase [NAD(P)(+)]

Reaction: NAD(P) (MNXM137) + a secondary-alkyl amine (MNXM1563092) + H2O (WATER) = NAD(P)H (MNXM162231) + NH4(+) (MNXM729302) + a ketone (MNXM736416)
Not balanced or not checked.
Compounds:
- NAD(P) (MNXM137; metacycM:NAD-P-OR-NOP), C21H25N7O14P2*, charge -1, SMILES [*]O[C@@H]1[C@H](O)[C@@H](COP(=O)([O-])OP(=O)([O-])OC[C@H]2O[C@@H]([N+]3=CC=CC(C(N)=O)=C3)[C@H](O)[C@@H]2O)O[C@H]1N1C=NC2=C(N)N=CN=C21
- a secondary-alkyl amine (MNXM1563092; metacycM:R-C-CNH2-C-R), C3H8N*2, charge 1, SMILES [*]CC([NH3+])C[*]
- H2O (WATER; mnx:WATER), H2O, charge 0, SMILES [H]O[H]
- NAD(P)H (MNXM162231; metacycM:NADH-P-OR-NOP), C21H26N7O14P2*, charge -2, SMILES [*]O[C@@H]1[C@H](O)[C@@H](COP(=O)([O-])OP(=O)([O-])OC[C@H]2O[C@@H](N3C=CCC(C(N)=O)=C3)[C@H](O)[C@@H]2O)O[C@H]1N1C=NC2=C1N=CN=C2N
- NH4(+) (MNXM729302; chebi:28938), H4N, charge 1, SMILES [H][N+]([H])([H])[H]
- a ketone (MNXM736416; metacycM:LONG-CHAIN-KETONE), C3H4O*2, charge 0, SMILES [*]CC(=O)C[*]
EC numbers: 1.4.1.28 (secondary-alkyl amine dehydrogenase [NAD(P)(+)])

The same reaction in each source database:
- MetaCyc RXN-22958: a secondary-alkyl amine + H2O + NAD(P)+ <=> a ketone + ammonia + NAD(P)H + 2 H+
